Fstl4: innate immunity interactions
Curated in InnateDB. Organism: Mus musculus.

- Complex of 291 interactors (physical association; G3bp1 rna, Mug1 rna, Sepsecs rna, Kif24 rna, Rtn3 rna, Tmem210 rna, Bpifb5 rna, Bcas1 rna, Mamld1 rna, 4933411K16Rik rna, Mfge8 rna, Tead3 rna, Cope rna, P4htm rna, Dnttip1 rna, Rab11fip2 rna, Dnajc10 rna, Src rna, Fbxo28 rna, Fstl4 rna, Mrpl15 rna, Zc3h10 rna, Mob3b rna, Mt4 rna, Bdkrb1 rna, Hmox1 rna, 6030452D12Rik rna, Ubr3 rna, Ikbke rna, Ctnna1 rna, Dcaf7 rna, Kndc1 rna, Camk1g rna, Dcaf5 rna, Hira rna, Ranbp2 rna, Kpnb1 rna, Mink1 rna, BC025446 rna, 1700019G17Rik rna, Ddx17 rna, Taar9 rna, Pgf rna, Mapk8ip2 rna, Rps2 rna, Slc25a4 rna, Chid1 rna, Slc25a1 rna, Pycrl rna, Tmprss3 rna, Gm6460 rna, Draxin rna, Tnxb rna, Fus rna, Rangap1 rna, Stk17b rna, Gtpbp6 rna, Fgfr4 rna, Miox rna, 2310061C15Rik rna, Tnrc6c rna, Nlrc5 rna, Epn1 rna, Dlst rna, Neu1 rna, Asb13 rna, Rere rna, Luc7l2 rna, Srsf1 rna, Ccnc rna, Ebf4 rna, Chd4 rna, Mknk2 rna, Hadh rna, Scarf2 rna, 2310036O22Rik rna, Acsf2 rna, Cxcr4 rna, Ddi2 rna, Mtch2 rna, Zfp692 rna, Ifngr2 rna, March6 rna, Rundc3a rna, Snhg3 rna, Kpna2 rna, Sox15 rna, BC005537 rna, Hdac10 rna, Pcsk7 rna, Npm3 rna, Pfkl rna, Gabarap rna, Serpina10 rna, Ddx51 rna, Sdk2 rna, Csnk1g2 rna, Pi4ka rna, Rnf115 rna, Sumo3 rna, Gnpat rna, Masp2 rna, Tbrg4 rna, Vamp2 rna, Sdf2l1 rna, Alg9 rna, Cth rna, Parvg rna, Tssk5 rna, Sh3rf1 rna, Zranb2 rna, Sec24c rna, Recql5 rna, Psmd6 rna, Parl rna, Rsl24d1 rna, Rnf5 rna, Mdn1 rna, Rab4b rna, Rexo1 rna, Thumpd3 rna, Atp13a2 rna, Pou2af1 rna, Timm23 rna, Chd3 rna, Tmbim6 rna, Ifrd2 rna, Srsf5 rna, Gnas rna, Smg5 rna, Hnrnpab rna, Mal rna, Pex19 rna, Srpr rna, Rnf4 rna, Olfr1163 rna, Traf2 rna, Bap1 rna, Aspa rna, Shisa5 rna, Acaca rna, Ddx50 rna, Olfr684 rna, Rbx1 rna, Coq6 rna, Dtnb rna, Eif4g1 rna, Morc2a rna, Opn5 rna, Anapc2 rna, Lrrc33 rna, Rabggtb rna, Pdia6 rna, Tcf3 rna, Glt8d1 rna, Wdr61 rna, Inhbb rna, Adnp2 rna, Ilf3 rna, Ubp1 rna, Ranbp3 rna, R3hdm1 rna, Mcm7 rna, Xrn2 rna, Hiat1 rna, Mcm4 rna, Pa2g4 rna, P2rx4 rna, Dand5 rna, Slc29a1 rna, Elovl1 rna, Ccna2 rna, Rbm38 rna, Dtymk rna, Appbp2 rna, ORF61 rna, Mef2d rna, Mkrn1 rna, Tkt rna, Ddx49 rna, Dgkz rna, Amy1 rna, Nat10 rna, Ankzf1 rna, Cabin1 rna, Ptp4a2 rna, Lactb2 rna, Pml rna, Imp3 rna, Polr2d rna, Bst2 rna, Emd rna, 2010204K13Rik rna, D4Wsu53e rna, Lrrc71 rna, Rcl1 rna, Arhgap23 rna, Ahcy rna, Bhlhe40 rna, Cyb5r1 rna, Bag3 rna, Ivns1abp rna, Lphn1 rna, Ak2 rna, Spcs3 rna, Tug1 rna, Nedd8 rna, B4galt1 rna, Pitpnm2 rna, 2410001C21Rik rna, Actc1 rna, Rasal1 rna, Rnf123 rna, TDPOZ1 rna, 1300001I01Rik rna, Xrcc6bp1 rna, Rer1 rna, Cyb5b rna, Pcnp rna, Stmn1 rna, Nup62 rna, Gna11 rna, Ncapd2 rna, Dpp7 rna, Vipas39 rna, Arfgap1 rna, Cd72 rna, Mll2 rna, Klhdc2 rna, Mll3 rna, Rmnd1 rna, 2810008D09Rik rna, Wdr77 rna, Slc35c2 rna, Tlk2 rna, Pdcd6 rna, Irf3 rna, Rgl2 rna, Rrnad1 rna, Clk1 rna, BC005624 rna, Zcchc17 rna, Fermt3 rna, Dync1li1 rna, Ing4 rna, Ace rna, Mettl22 rna, Tef rna, Dnaja3 rna, Pafah1b3 rna, Pdcd11 rna, Atp2a1 rna, Sall1 rna, Ctsa rna, Atg4d rna, Rbm6 rna, Slc25a12 rna, Psmb7 rna, Dctn2 rna, Ino80 rna, Chtop rna, Fbxl3 rna, Bmi1 rna, Csnk1d rna, Arl1 rna, Clcn4-2 rna, Tuba3a rna, Oxct1 rna, Trim25 rna, Tbc1d23 rna, Pnp rna, Mbtd1 rna, Trim11 rna, Akt3 rna, Kif1c rna, Prpsap1 rna, Smap2 rna, Larp1 rna, Olfr456 rna, Supt4h1 rna, Spata2 rna, Uhrf1bp1l rna, Sae1 rna). rna immunoprecipitation, B cell, spleen, PMID 23553835